EC 2.1.1.331: bacteriochlorophyllide d C-12(1)-methyltransferase

Reaction catalysed:
- 8-ethyl-12-methyl-3-vinylbacteriochlorophyllide d + S-adenosyl-L-methionine = 8,12-diethyl-3-vinylbacteriochlorophyllide d + S-adenosyl-L-homocysteine + H(+)
Comments:
- This enzyme, found in green sulfur bacteria (Chlorobiaceae) and green flimentous bacteria (Chloroflexaceae), is a radical S-adenosyl-L-methionine (AdoMet) enzyme and contains a [4Fe-4S] cluster.
- It adds a methyl group at the C-12(1) position of bacteriochlorophylls of the c, d and e types.
- This methylation plays a role in fine-tuning the structural arrangement of the bacteriochlorophyll aggregates in chlorosomes and therefore directly influences the chlorosomes absorption properties.
Class: Transferases (EC 2.-.-.-) > Transferring one-carbon groups (EC 2.1.-.-) > Methyltransferases (EC 2.1.1.-)
Rhea reactions: 8-ethyl-12-methyl-3-vinylbacteriochlorophyllide d + S-adenosyl-L-methionine = 8,12-diethyl-3-vinylbacteriochlorophyllide d + S-adenosyl-L-homocysteine + H(+) (RHEA:49168)
Cofactors recorded on its proteins: [4Fe-4S] cluster (1)
Pathways recorded on its proteins:
- Porphyrin-containing compound metabolism; bacteriochlorophyll biosynthesis (light-independent) (1)

Swiss-Prot proteins (1 in 1 organisms):
- Chlorobaculum tepidum (strain ATCC 49652 / DSM 12025 / NBRC 103806 / TLS) (Chlorobium tepidum): bchR (Q8KCU0)
